Automatic matches of the figure's words to Homo sapiens gene names (unchecked): NDUFA6, FUT1, NDUFA5, GAL, FUT3

Caption: The biosynthetic pathway of type 1 (Lc) and type 2 (nLc) HBGAs. The pathway starts with a disaccharide precursor of type1 or type 2 carbohydrate chains. Type 1 disaccharide precursors are β1-3, and type 2 are β1-4 linked. FUT1 specifically generates type 2 H antigens, while FUT2 preferentially produces the type 1 H antigens, although it also has activity on the type 2 chain []. Further modification of the H type1/2 by A or B enzymes synthesizes the respective tetrasaccharides, adding the A and B antigens. FUT3 generates the trisaccharides Lewis A (LeA) or Lewis X (LeX) in non-secretors, as well as LeB and LeY in secretors, by attaching α1-4 fucose on type 1 chains or α1-3 fucose on type 2 chains. Abbreviations: Glu: glucose, Gal: galactose, GluNAc: N-acetylglucosamine, GalNAc: N-acetylgalactosamine, Cer: ceramide, R: residue
Paper: Glycosphingolipids as Receptors for Non-Enveloped Viruses. Stefan Taube, et al. Viruses. 2010 Apr;2(4):1011-1049. PMC3185660, F2
Pathway figure: The biosynthetic pathway of type 1 (Lc) and type 2 (nLc) HBGAs
